MNXR135355: reaction in the MetaNetX namespace

Reaction: 5,6beta-Epoxy-5alpha-cholestane (MNXM10285) + NADP(+) (MNXM5) + H2O (WATER) = cholest-5-ene (MNXM6210) + NADPH (MNXM738702)
Not balanced or not checked.
EC numbers: 1.14.13.-

The same reaction in each source database:
- ModelSEED rxn06786: NADPH + 5-Cholestene = H2O + NADP + 5,6beta-Epoxy-5alpha-cholestane
